RPL23A: innate immunity interactions
Curated in InnateDB. Organism: Homo sapiens.

- RNF2 interacts with RPL23A (physical association). anti bait coimmunoprecipitation, epithelial cell, prostate gland, PMID 24457600; affinity chromatography technology, PMID 24457600